teriflunomide
organism not stated, Comparative Toxicogenomics Database, MeSH C527525

Teriflunomide results in decreased activity of protein:
- DHODH (PMID 19174558)

Interactions in context:
- teriflunomide inhibits the reaction [[CpG-ODN DSP30 co-treated with IL2 protein] results in increased expression of CCND3 protein] (PMID 17805332)
- teriflunomide inhibits the reaction [[CpG-ODN DSP30 co-treated with IL2 protein] results in increased expression of RB1 protein] (PMID 17805332)

Effects on cell and tissue processes:
- teriflunomide affects apoptotic process, in B-Lymphocytes, Tumor Cells, Cultured (PMID 17805332)
- teriflunomide results in increased apoptotic process, in T-Lymphocytes, Cell Line, Tumor (PMID 11377554)
- teriflunomide results in decreased cell cycle, in B-Lymphocytes, Tumor Cells, Cultured (PMID 17805332)
- teriflunomide inhibits the reaction [[CpG-ODN DSP30 co-treated with IL2 protein] results in increased cell population proliferation], in B-Lymphocytes, Tumor Cells, Cultured (PMID 17805332)
